Category: Ataxia with vitamin E deficiency
Organism: Homo sapiens
Source: DisGeNet, disease

Members (3):
- APOA1, APOB, TTPA